MNXR121069: reaction in the MetaNetX namespace

Reaction: (25S)-26-hydroxycholesterol (MNXM163947) + 2 an oxidized ferredoxin [iron-sulfur] cluster (MNXM178) + H2O (WATER) = 2 a reduced ferredoxin [iron-sulfur] cluster (MNXM169) + 2 H(+) (MNXM1) + cholesterol (MNXM726122) + O2 (MNXM735438)
Mass and charge balanced.
Compounds:
- (25S)-26-hydroxycholesterol (MNXM163947; metacycM:CPD-19070), C27H46O2, charge 0, SMILES C[C@H](CO)CCC[C@@H](C)[C@H]1CC[C@H]2[C@@H]3CC=C4C[C@@H](O)CC[C@]4(C)[C@H]3CC[C@]12C
- an oxidized ferredoxin [iron-sulfur] cluster (MNXM178; metacycM:Oxidized-ferredoxins), Fe2S2*8, charge 2, SMILES [*][*][Fe+3]1([*][*])[S-2][Fe+3]([*][*])([*][*])[S-2]1
- H2O (WATER; mnx:WATER), H2O, charge 0, SMILES [H]O[H]
- a reduced ferredoxin [iron-sulfur] cluster (MNXM169; metacycM:Reduced-ferredoxins), Fe2S2*8, charge 1, SMILES [*][*][Fe+2]1([*][*])[S-2][Fe+3]([*][*])([*][*])[S-2]1
- H(+) (MNXM1; mnx:PROTON), H, charge 1, SMILES [H+]
- cholesterol (MNXM726122; chebi:16113), C27H46O, charge 0, SMILES CC(C)CCC[C@@H](C)[C@H]1CC[C@H]2[C@@H]3CC=C4C[C@@H](O)CC[C@]4(C)[C@H]3CC[C@]12C
- O2 (MNXM735438; chebi:15379), O2, charge 0, SMILES O=O

The same reaction in each source database:
- MetaCyc RXN-17655: cholesterol + dioxygen + 2 a reduced ferredoxin [iron-sulfur] cluster + 2 H+ => (25S)-26-hydroxycholesterol + H2O + 2 an oxidized ferredoxin [iron-sulfur] cluster
